Organism: Homo sapiens

Components:
1. PCGF2 (Polycomb group RING finger protein 2, UniProt P35227)
2. RING1 (E3 ubiquitin-protein ligase RING1, UniProt Q06587)
3. PHC3 (Polyhomeotic-like protein 3, UniProt Q8NDX5)
4. CBX8 (Chromobox protein homolog 8, UniProt Q9HC52)

EC: 2.3.2.27
Evidence: biological system reconstruction evidence based on inference from background scientific knowledge used in manual assertion (ECO:0005547)
References: PMID 33202645, PMID 34680880, PMID 34592789, PMID 28087428, PMID 34009336

Complex: Polycomb repressive complex 1, RING1-PCGF2-CBX8-PHC3 variant
Complex Portal accession: CPX-2623
Also called: RING1A-PCGF2-CBX8-PHC3 complex; cPRC1.2 complex; Canonical PRC1 complex

E3 ubiquitin-protein ligase that acts as a transcriptional repressor by mediating the monoubiquitination of Lys-119 of histone H2A, compacting chromatin, stalling RNA polymerase II and transcriptionally silencing genes. CBX8 appears to be active during mitosis and interacts with the phosphatidylinositol 3,4,5-trisphosphate 3-phosphatase and dual-specificity protein phosphatase PTEN (P60484).

Properties: The RING1 and PCGF component associate through extensive contacts between partially hydrophilic surfaces of their RING fingers, forming a heterodimeric RING ubiquitin ligase. The Ub-like motif in RING1 binds the CBX protein. Ub-like motifs of PCGF2/4 proteins bind PHC family members. PRC1 aggregates may form in a cooperativity-driven, hierarchical manner, for example through heterodimerization of RING1-RING2. MBT domain (IPR004092) proteins are often found associated with these complexes.

Gene Ontology: heterochromatin formation (GO:0031507); chromatin (GO:0000785); PRC1 complex (GO:0035102); negative regulation of DNA-templated transcription (GO:0045892); histone ubiquitin ligase activity (H2A-K119 specific) (GO:0140862)